Pseudomonas aeruginosa PA14 (BioModels MODEL2205090001): Pyruvate metabolism
Organism: Pseudomonas aeruginosa UCBPP-PA14
20 reactions and 39 genes.
The model assigns no subsystems; reactions are grouped by the KEGG pathway of their KEGG reaction, so a group may be only a fragment of its pathway.

1. Acetyl-CoA C-acetyltransferase (ACACT1r), EC 2.3.1.9, 2.3.1.16
   2 Acetyl-CoA <-> Acetoacetyl-CoA + CoA  (cytosol)
   Genes: PA14_63250 or PA14_19430 or PA14_38630 or PA14_26010 or PA14_42090 or PA14_17880 or PA14_31530
   Rhea 21036, 21037; KEGG R00238; MetaNetX MNXR95194

2. Acetyl-CoA carboxylase (ACCOAC), EC 6.4.1.2, 6.3.4.14
   Acetyl-CoA + ATP + Bicarbonate -> ADP + H+ + Malonyl-CoA + Phosphate  (cytosol)
   Genes: PA14_17270 and PA14_64100 and PA14_64110 and PA14_23860
   Rhea 11308, 11309; KEGG R00742; MetaNetX MNXR95219

3. Aldehyde dehydrogenase (acetaldehyde, NAD) (ALDD2x), EC 1.2.1.5, 1.2.1.3, 1.2.1.-
   Acetaldehyde + H2O + NAD+ -> Acetate + 2 H+ + NADH  (cytosol)
   Genes: PA14_11810 or PA14_38840
   Rhea 25294, 25295; KEGG R00710; MetaNetX MNXR95749

4. Acetate kinase (ACKr), EC 2.7.2.15, 2.7.2.1
   Acetate + ATP <-> Acetyl phosphate + ADP  (cytosol)
   Genes: PA14_53470
   Rhea 11352, 11353; KEGG R00315; MetaNetX MNXR95269

5. Phosphotransacetylase (PTAr), EC 2.3.1.8
   Acetyl-CoA + Phosphate <-> Acetyl phosphate + CoA  (cytosol)
   Genes: PA14_53480
   Rhea 19521, 19522; KEGG R00230; MetaNetX MNXR103319

6. Fumarase (FUM), EC 4.2.1.2
   Fumarate + H2O <-> L-Malate  (cytosol)
   Genes: PA14_53220 or PA14_56300 or PA14_58030
   Rhea 12460, 12461; KEGG R01082; MetaNetX MNXR99705

7. Malic enzyme (NAD) (ME1), EC 1.1.1.38, 1.1.1.39, 1.1.1.40
   L-Malate + NAD+ -> CO2 + NADH + Pyruvate  (cytosol)
   Genes: PA14_19190 or PA14_66680
   Rhea 12653, 12654; KEGG R00214; MetaNetX MNXR101446

8. D-lactate dehydrogenase (LDH_D), EC 1.1.1.28
   D-Lactate + NAD+ <-> H+ + NADH + Pyruvate  (cytosol)
   Genes: PA14_52270
   Rhea 16369, 16370; KEGG R00704; MetaNetX MNXR101037

9. Pyruvate carboxylase (PC), EC 6.4.1.1
   ATP + Bicarbonate + Pyruvate -> ADP + H+ + Oxaloacetate + Phosphate  (cytosol)
   Genes: PA14_71740 and PA14_71720
   Rhea 20844, 20845; KEGG R00344; MetaNetX MNXR102391

10. Oxaloacetate decarboxylase (OAADC), EC 4.1.1.3, 1.1.1.38, 1.1.1.40
   H+ + Oxaloacetate -> CO2 + Pyruvate  (cytosol)
   Genes: PA14_64440
   Rhea 15641, 15642; KEGG R00217; MetaNetX MNXR102097

11. Phosphoenolpyruvate synthase (PPS), EC 2.7.9.2
   ATP + H2O + Pyruvate -> AMP + 2 H+ + Phosphoenolpyruvate + Phosphate  (cytosol)
   Genes: PA14_41670
   Rhea 11364, 11365; KEGG R00199; MetaNetX MNXR103140

12. Phosphoenolpyruvate carboxylase (PPC), EC 4.1.1.31
   CO2 + H2O + Phosphoenolpyruvate -> H+ + Oxaloacetate + Phosphate  (cytosol)
   Genes: PA14_16690
   Rhea 23072, 23073; KEGG R00345; MetaNetX MNXR103096

13. Phosphoenolpyruvate carboxykinase (PPCK), EC 4.1.1.49
   ATP + Oxaloacetate -> ADP + CO2 + Phosphoenolpyruvate  (cytosol)
   Genes: PA14_68580
   Rhea 18617, 18618; KEGG R00341; MetaNetX MNXR103099

14. Pyruvate kinase (PYK), EC 2.7.1.40
   ADP + H+ + Phosphoenolpyruvate -> ATP + Pyruvate  (cytosol)
   Genes: PA14_45050 or PA14_56240
   Rhea 18157, 18158; KEGG R00200; MetaNetX MNXR103371

15. Malic enzyme (NADP) (ME2), EC 1.1.1.40
   L-Malate + NADP+ -> CO2 + NADPH + Pyruvate  (cytosol)
   Genes: PA14_66680
   Rhea 18253, 18254; KEGG R00216; MetaNetX MNXR101443

16. 2-isopropylmalate synthase (IPPS), EC 2.3.3.13
   3-Methyl-2-oxobutanoate + Acetyl-CoA + H2O -> 3-Carboxy-3-hydroxy-4-methylpentanoate + CoA + H+  (cytosol)
   Genes: PA14_15030 or PA14_48570
   Rhea 21524, 21525; KEGG R01213; MetaNetX MNXR100879

17. Lactaldehyde dehydrogenase (LCADi), EC 1.2.1.22, 1.1.1.1, 1.1.1.284, 1.2.1.-, 1.2.1.3
   H2O + L-Lactaldehyde + NAD+ -> 2 H+ + L-Lactate + NADH  (cytosol)
   Genes: PA14_11810 or PA14_09710 or PA14_17400 or PA14_64740
   Rhea 14277, 14278; KEGG R01446; MetaNetX MNXR101018

18. Malate synthase (MALS), EC 2.3.3.9
   Acetyl-CoA + Glyoxylate + H2O -> CoA + H+ + L-Malate  (cytosol)
   Genes: PA14_06290
   Rhea 18181, 18182; KEGG R00472; MetaNetX MNXR101347

19. Hydroxyacylglutathione hydrolase (GLYOX), EC 3.1.2.6
   H2O + (R)-S-Lactoylglutathione -> Reduced glutathione + H+ + D-Lactate  (cytosol)
   Genes: PA14_41080
   Rhea 25245, 25246; KEGG R01736; MetaNetX MNXR100353

20. Lactoylglutathione lyase (LGTHL), EC 4.4.1.5
   Reduced glutathione + Methylglyoxal -> (R)-S-Lactoylglutathione  (cytosol)
   Genes: PA14_18750 or PA14_55130 or PA14_67500
   Rhea 19069, 19070; KEGG R02530; MetaNetX MNXR100355

Genes: PA14_63250, PA14_19430, PA14_38630, PA14_26010, PA14_42090, PA14_17880, PA14_31530, PA14_17270, PA14_64100, PA14_64110, PA14_23860, PA14_53470, PA14_11810, PA14_38840, PA14_53220, PA14_56300, PA14_58030, PA14_41080, PA14_15030, PA14_48570, PA14_09710, PA14_17400, PA14_64740, PA14_52270, PA14_18750, PA14_55130, PA14_67500, PA14_06290, PA14_64440, PA14_71740, PA14_71720, PA14_16690, PA14_68580, PA14_41670, PA14_45050, PA14_56240, PA14_19190, PA14_66680, PA14_53480